Reaction: Phosphatidylethanolamine(16:0/16:1(9Z)) + H2O = (9Z)-hexadecenoate + 1-hexadecanoyl-sn-glycero-3-phosphoethanolamine
Not balanced or not checked.

The same reaction in each source database:
- BiGG: H+ + Hexadecenoate (n-C16:1) + 1-Acyl-sn-glycero-3-phosphoethanolamine (n-C16:0) = H2O H2O + Phosphatidylethanolamine(16:0/16:1(9Z))

Names: Phospholipase A2 (16:0/16:1(9Z)) (phosphatidylethanolamine)

Source identifiers: BiGG PLA2PE_PALM_HDE_c
MetaNetX MNXR161013
